Sine oculis homeobox 1 protein expression, increased leads to Promotion, Sine oculis homeobox 1 positive progenitor cells in endometrium
Key event relationship 3563, AOP-Wiki
Upstream event: Sine oculis homeobox 1 protein expression, increased
Downstream event: Promotion, Sine oculis homeobox 1 positive progenitor cells in endometrium

Taxa (evidence): Homo sapiens (high), Mus musculus (high), Vertebrates
Life stages: All life stages, Embryo (high), Adult (high)
Sex: Female (high)

Part of:
- Early-life estrogen receptor agonism leading to endometrial adenosquamous carcinoma via promotion of sine oculis homeobox 1 progenitor cells (AOP 167)

Description:
Abnormal six1 protein expression during development allows for localization of Six1 transcripts in the endometrium, a location in which it isn't normally found. Establishment and subsequent expansion of these six1+ progenitor populations is a potential contributor to eventual carcinomas.
Suen et al., 2016 and Jefferson et al., 2011 both observed distinct cell-type specific six1 transcript expression differences. “In the vaginal and cervical epithelium, SIX1 localized to the stratified squamous epithelium, with highest expression in the basal and suprabasal layers. In the endocervix, nuclear SIX1 immunolabeling was observed in simple columnar glandular epithelial cells only when there was a layer of progenitor-like basal cells directly subjacent to the luminal cells. SIX1 expression was not observed in endometrial luminal epithelium or morphologically normal glands. SIX1 was present in the uteri of a few control mice but was limited to small focal areas of squamous metaplasia in the uterine body.” (Suen et al., 2016). In contrast, SIX1 was present in the uterus in low numbers after just 5 days of GEN or DES treatment. At 6 months of age, SIX1 localized to basal cell and squamous metaplasia in nonneoplastic endometrial glands of most mice neonatally exposed to GEN or DES.
Suen et al., 2016 also observed SIX1 immunolabeling showed a hot spot distribution in a given metaplastic gland but not in surrounding glands, suggesting a differentiation specific expression pattern potentially as a result of SIX1+ progenitor cells established during the early developmental exposure to ER agonists. In the Jefferson et al., 2011 study they similarly found six1 protein significantly increased in the oviducts of GEN-treated mice compared with controls.

Evidence collection:
This Key Event Relationship was part of an Environmental Protection Agency effort to develop AOPs that establish scientifically supported causal linkages between alternative endpoints measured using new approach methodologies (NAMs) and guideline apical endpoints measured in Tier 1 and Tier 2 test guidelines (U.S. EPA, 2024) employed by the Endocrine Disruptor Screening Program (EDSP). A series of key events that represent significant, measurable, milestones connecting molecular initiation to apical endpoints indicative of adversity were identified based on scientific review articles and empirical studies. Additionally, scientific evidence supporting the causal relationships between each pair of key events was assembled and evaluated. The present effort focused primarily on empirical studies with laboratory rodents and other mammals.
McCoy et al., 2009 was used as an originating publication followed by further investigation of the bibliography and google scholar to retrieve full articles.

Biological plausibility:
Six1, like many other transcription factors involved in early development, can regulate its own expression and participate in feed-forward loops. Six1 promotes the expression of genes that maintain progenitor identity (Eya1, Pax3, Pax7, Cyclin D1) and in turn, these progenitors express six1. Six1 expression shifts cellular dynamics towards progenitor cell expansion and maintenance through:
- Encouraging proliferation.
- Expanding the population of cells that are, or become, progenitors.
- Suppressing differentiation.
- Stabilizing transcriptional feedback loops (six1/six2) that reinforce progenitor fate and self-renewal.
Empirical evidence for these assertions provided in the section below.

Empirical evidence:
- Encouraging proliferation
- Coletta et al., 2004 demonstrated a relationship between six1 overexpression and cyclin A1 mRNA levels and activity in multiple tissues. “Six1 overexpression increases cyclin A1 mRNA levels and activity, cell proliferation, and tumor volume, whereas Six1 down-regulation decreases cyclin A1 mRNA levels and proliferation. Overexpression of Six1 in wild-type mouse embryonic fibroblasts, but not in knockout variants lacking the cyclin A1 gene, induces cell proliferation. Furthermore, inhibition of cyclin A1 in Six1-overexpressing mammary carcinoma cells decreases proliferation. Together these results demonstrate that cyclin A1 is required for the proliferative effect of Six1. We conclude that Six1 overexpression reinstates an embryonic pathway of proliferation in breast cancer by up-regulating cyclin A1.”
- Expanding progenitor population
- Six1 expression has been shown to induce epithelia-to-mesenchymal transition (EMT), promoting self-renewal and stem-like behavior. Radisky 2009 is excrpted here. “Isolated primary epithelial cells from Six1-expressing mice showed increased expression of the stem/progenitor cell–associated cell surface markers CD24 and CD29, as well as greatly increased growth as mammospheres, an assay that reflects cell self-renewal. Thus, Six1-induced EMT was associated with increases in the population of stem/progenitor cells and spontaneous tumor growth.”
- McCoy et al., 2009 concluded that “Six1 may play a role in mammary epithelial stem cells, both in the normal gland as well as in tumorigenesis. Mammary epithelial cells from Six1-overexpressing mice are enriched for stem cells and have increased mammosphere-forming capability. Additionally, Six1-driven tumors contain cells of multiple mammary lineages and express Sca-1. Together, these data strongly suggest that Six1 promotes a stem cell phenotype in the normal mammary gland and that Six1-driven tumors arise from a stem/progenitor cell population.”
- Suppressing/altering differentiation
- El-Hashash et al., 2011 found “Six1 overexpression in MLE15 lung epithelial cells in vitro inhibited cell differentiation, but increases the expression of progenitor cell markers.”
- Suen et al., 2019 studied female mice exposed to diethylstilbestroL and found “Abnormal endometrial glands express the oncofetal protein sine oculis homeobox 1 (SIX1) and contain cells with basal (cytokeratin [CK]14+/18-) and poorly differentiated features (CK14+/18+), strongly associating SIX1 with aberrant differentiation…”
- Stabilizing transcriptional feedback loops (six1/six2) that reinforce progenitor fate and self-renewal.
- O’Brien et al., 2016 highlights an auto/cross regulation relationship between Six1/Six2 genes in human nephron progenitors. However, in the mouse their relationship is independent, with Six1 expression occuring upstream of six2.

Uncertainties and inconsistencies:
Schlosser et al., 2008 found “The effects of overexpression of Eya1 or Six1 are dose dependent. At higher levels, Eya1 and Six1 expand the expression of SoxB1 genes (Sox2, Sox3), maintain cells in a proliferative state and block expression of neuronal determination and differentiation genes. At lower levels, Eya1 and Six1 promote neuronal differentiation, acting downstream of and/or parallel to Ngnr1.”
Six1 can promote specific types of differentiation. For example:
- Mesenchymal stem cells into brown adipocytes (Brunmeir et al., 2016).
- Human embryonic stem cells can be induced to differentiate into lacrimal gland epithelial-like cells by simultaneous overexpression of three transcription factors, SIX1, PAX6, and FOXC1 (Hirayama et al., 2017).

Quantitative understanding:
The aforementioned Schlosser et al., 2008 study, noted a dose dependent effect of overexpression of Eya1 or Six1, where low doses encouraged differentiation and high doses suppressed it, used doses of 250 to 2000 pg of mRNA injected into Xenopus laevis embryos.

Time scale:
In both neonatally GEN and DES-exposed groups, nuclear six1 was present in low numbers of scattered luminal and basal-type epithelial cells on the 5th day of treatment (Suen et al., 2016). Nuclear six1 was not observed at the same time on the control organisms.

Taxonomic applicability:
Taxonomic Applicability
The evidence presented here are sourced from human and mouse tissues.
Lifestage Applicability
Empirical observations cited here were made during development and adulthood.
Sex Applicability
The downstream event here is organ specific (endometrium) so the Sex applicability is limited to females.
Generally speaking, six1 protein expression leading to the promotion of six1 positive progenitors cells in the endometrium could be expected to occur in any species where six1 expression occurs in animals that have a uterus.

References:
Brunmeir R, Wu J, Peng X, Kim SY, Julien SG, Zhang Q, et al. Comparative Transcriptomic and Epigenomic Analyses Reveal New Regulators of Murine Brown Adipogenesis. PLoS genetics 2016;12:e1006474
Coletta, R. D., Christensen, K., Reichenberger, K. J., Lamb, J., Micomonaco, D., Huang, L., ... & Ford, H. L. (2004). The Six1 homeoprotein stimulates tumorigenesis by reactivation of cyclin A1. Proceedings of the National Academy of Sciences, 101(17), 6478-6483.
El-Hashash, A. H., Al Alam, D., Turcatel, G., Rogers, O., Li, X., Bellusci, S., & Warburton, D. (2011). Six1 transcription factor is critical for coordination of epithelial, mesenchymal and vascular morphogenesis in the mammalian lung. Developmental biology, 353(2), 242-258.
Hirayama M, Ko SBH, Kawakita T, Akiyama T, Goparaju SK, Soma A, et al. Identification of transcription factors that promote the differentiation of human pluripotent stem cells into lacrimal gland epithelium-like cells. NPJ aging and mechanisms of disease 2017;3:1
McCoy, E. L., Iwanaga, R., Jedlicka, P., Abbey, N. S., Chodosh, L. A., Heichman, K. A., ... & Ford, H. L. (2009). Six1 expands the mouse mammary epithelial stem/progenitor cell pool and induces mammary tumors that undergo epithelial-mesenchymal transition. The Journal of clinical investigation, 119(9), 2663-2677.
O'Brien, L. L., Guo, Q., Lee, Y., Tran, T., Benazet, J. D., Whitney, P. H., ... & McMahon, A. P. (2016). Differential regulation of mouse and human nephron progenitors by the Six family of transcriptional regulators. Development, 143(4), 595-608.
Radisky, D. C. (2009). Defining a role for the homeoprotein Six1 in EMT and mammary tumorigenesis. The Journal of clinical investigation, 119(9), 2528-2531.
Schlosser, G., Awtry, T., Brugmann, S. A., Jensen, E. D., Neilson, K., Ruan, G., ... & Moody, S. A. (2008). Eya1 and Six1 promote neurogenesis in the cranial placodes in a SoxB1-dependent fashion. Developmental biology, 320(1), 199-214.
Suen, A. A., Jefferson, W. N., Wood, C. E., & Williams, C. J. (2019). SIX1 regulates aberrant endometrial epithelial cell differentiation and cancer latency following developmental estrogenic chemical exposure. Molecular Cancer Research, 17(12), 2369-2382.
Suen, A. A., Jefferson, W. N., Wood, C. E., Padilla-Banks, E., Bae-Jump, V. L., & Williams, C. J. (2016). SIX1 oncoprotein as a biomarker in a model of hormonal carcinogenesis and in human endometrial cancer. Molecular Cancer Research, 14(9), 849-858.